Reactions and enzymes of one metabolic pathway
- ent-kaurene oxidase (EC 1.14.13.78): ent-kaurene + dioxygen + reduced [NADPH-hemoprotein reductase] = ent-kaurenol + H2O + oxidized [NADPH-hemoprotein reductase]
   note: Requires cytochrome P450. Catalyzes three successive oxidations of the 4-methyl group of ent-kaurene giving kaurenoic acid.; natural substrates, generic, protein
   ids: MetaCyc 1.14.13.78-RXN
- ent-kaurenoic acid oxidase (EC 1.14.13.79): ent-kaur-16-en-19-oate + dioxygen + reduced [NADPH-hemoprotein reductase] = ent-7alpha-hydroxykaur-16-en-19-oate + H2O + oxidized [NADPH-hemoprotein reductase]
   note: Requires cytochrome P450. Catalyses three successive oxidations of ent-kaurenoic acid. The second step includes a ring-B contraction giving the gibbane skeleton. In pumpkin (Cucurbita maxima) ent-6α,7α-dihydroxykaur-16-en-19-oate is also formed. ; natural substrates, generic, protein
   ids: MetaCyc 1.14.13.79-RXN
- no enzyme assigned: ent-kaurenol + reduced [NADPH-hemoprotein reductase] + dioxygen = ent-kaurenal + oxidized [NADPH-hemoprotein reductase] + H2O
   note: This reaction is considered a second official reaction for EC 1.14.13.78. It is not marked as official due to a limitation in Pathway Tools, which permits only one official reaction per EC number. ; natural substrates, generic, protein
   ids: MetaCyc RXN-5242
- no enzyme assigned: ent-kaurenal + reduced [NADPH-hemoprotein reductase] + dioxygen = ent-kaur-16-en-19-oate + oxidized [NADPH-hemoprotein reductase] + H2O + H+
   note: natural substrates, generic, protein
   ids: MetaCyc RXN-7580
- no enzyme assigned: ent-7alpha-hydroxykaur-16-en-19-oate + reduced [NADPH-hemoprotein reductase] + dioxygen = gibberellin A12-aldehyde + oxidized [NADPH-hemoprotein reductase] + H2O
   note: The conversion of ent-7α-hydroxy kaurenoic acid to GA12-aldehyde involves the contraction of ring B from six C atoms to five, thereby transforming the ent-kaurane carbon skeleton to the ent-gibberellane structure.; natural substrates, generic, protein
   ids: MetaCyc RXN1F-160
- no enzyme assigned: gibberellin A12-aldehyde + reduced [NADPH-hemoprotein reductase] + dioxygen = gibberellin A12 + oxidized [NADPH-hemoprotein reductase] + H2O + H+
   note: natural substrates, generic, protein
   ids: MetaCyc RXN1F-161
Gene names in square brackets are Swiss-Prot proteins with that EC number.

Pathway: gibberellin A12 biosynthesis (MetaCyc pathway; reactions matched in BKMS-react)